Caption: SMG protein is synthesized and transported into the germ plasm of the early embryo. There, SMG represses translation of the osk and bru1 mRNAs (solid lines), attenuating synthesis of OSK protein and recruitment of the VAS protein (double-headed gray arrow), thus preventing additional germ plasm assembly in the embryo (gray arrow). Our data suggest that SMG may also repress translation of the gcl mRNA (dashed lines), which encodes a protein required for budding of the PGCs. By down-regulating germ plasm assembly and GCL, SMG modulates PGC numbers in the embryo (gray arrows).
Paper: Smaug regulates germ plasm assembly and primordial germ cell number in Drosophila embryos. Najeeb U. Siddiqui, et al. Sci Adv. 2024 Apr 12;10(15):eadg7894. PMC11014450, F10
Pathway figure: Pathway for regulation of PGC number in embryos
